Organism: Roseovarius nubinhibens ISM
Source: RegPrecise 3
Regulator type: Transcription factor
Regulation mode: repressor
Size: 1 genes in 1 operons
Method: comparative genomics reconstruction; positions are relative to the first gene's start codon

Regulated operons:
- mntX. Site: ATTGAGAATAATTCGCAAT at -29 (score 5.7). Genes: mntX (ISM_02005): Predicted manganese transporter.

Regulon: Mur regulon
Biological process: Manganese homeostasis
Effector: Manganese ion, (Mn2+)
Regulator family: FUR
Regulator locus tag: ISM_15430
Regulog: Mur - Rhodobacterales
